MNXR151386: L-cysteine transport via ABC system

Reaction: H(+) (MNXM1) [side 1] + ADP (MNXM40333) [side 1] + L-cysteine (MNXM738068) [side 1] + phosphate (MNXM9) [side 1] = ATP (MNXM3) [side 1] + L-cysteine (MNXM738068) [side 2] + H2O (WATER) [side 1]
Mass and charge balanced. Transport between compartments.
Compounds:
- H(+) (MNXM1; mnx:PROTON), H, charge 1, SMILES [H+]
- ADP (MNXM40333; chebi:456216), C10H12N5O10P2, charge -3, SMILES NC1=NC=NC2=C1N=CN2[C@@H]1O[C@H](COP(=O)([O-])OP(=O)([O-])[O-])[C@@H](O)[C@H]1O
- L-cysteine (MNXM738068; chebi:35235), C3H7NO2S, charge 0, SMILES [NH3+][C@@H](CS)C(=O)[O-]
- phosphate (MNXM9; chebi:43474), HO4P, charge -2, SMILES [H]OP(=O)([O-])[O-]
- ATP (MNXM3; chebi:30616), C10H12N5O13P3, charge -4, SMILES NC1=NC=NC2=C1N=CN2[C@@H]1O[C@H](COP(=O)([O-])OP(=O)([O-])OP(=O)([O-])[O-])[C@@H](O)[C@H]1O
- H2O (WATER; mnx:WATER), H2O, charge 0, SMILES [H]O[H]
EC numbers: 3.6.3.21 (Transferred entry: 7.4.2.1)

The same reaction in each source database:
- BiGG CYSabc (L-cysteine transport via ABC system): ADP C10H12N5O10P2 [cytosol] + L-Cysteine [cytosol] + H+ [cytosol] + Phosphate [cytosol] = ATP C10H12N5O13P3 [cytosol] + H2O H2O [cytosol] + L-Cysteine [extracellular]
- BiGG CYSabcpp (L-cysteine uptake via ABC system (periplasm)): ADP C10H12N5O10P2 [cytosol] + L-Cysteine [cytosol] + H+ [cytosol] + Phosphate [cytosol] = ATP C10H12N5O13P3 [cytosol] + H2O H2O [cytosol] + L-Cysteine [periplasm]
- ModelSEED rxn05237 (ATP phosphohydrolase (polar-amino-acid-importing); 3.6.3.21-RXN.ce.metaexp.CYS_CYS; Cysteine uptake; L-cysteine transport via ABC system; L-cysteine uptake via ABC system; L-cysteinetransportviaABCsystem; histidine permease; polar-amino-acid-transporting ATPase): H2O [inside] + ATP [inside] + L-Cysteine [outside] = ADP [inside] + Phosphate [inside] + H+ [inside] + L-Cysteine [inside]
- ModelSEED rxn08281 (L-cysteine uptake via ABC system (periplasm); ATP phosphohydrolase (polar-amino-acid-importing); CYSabcpp; Cysteine uptake; L-cysteine transport via ABC system; L-cysteine uptake via ABC system; L-cysteinetransportviaABCsystem; histidine permease; polar-amino-acid-transporting ATPase): H2O [inside] + ATP [inside] + L-Cysteine [outside] = ADP [inside] + Phosphate [inside] + H+ [inside] + L-Cysteine [inside]
- VMH CYSabc: Water [cytosol] + ATP [cytosol] + L-cysteine [extracellular] => h [cytosol] + ADP [cytosol] + hydrogenphosphate [cytosol] + L-cysteine [cytosol]
- VMH CYSabcpp: Water [cytosol] + ATP [cytosol] + L-cysteine [periplasm] => h [cytosol] + ADP [cytosol] + hydrogenphosphate [cytosol] + L-cysteine [cytosol]
